Reaction: 7(1)-hydroxychlorophyll a (MNXM1107680) + NADP(+) (MNXM5) = chlorophyll b (MNXM1108241) + H(+) (MNXM1) + NADPH (MNXM738702)
Mass and charge balanced.
Compounds:
- 7(1)-hydroxychlorophyll a (MNXM1107680; chebi:83377), C55H71MgN4O6, charge -1, SMILES C=CC1=C(C)C2=CC3=[N+]4C(=C5C6=C(C(=O)[C-]5C(=O)OC)C(C)=C5C=C7C(CC)=C(CO)C8=[N+]7[Mg-2]4(N2C1=C8)N56)[C@@H](CCC(=O)OC/C=C(\C)CCC[C@H](C)CCC[C@H](C)CCCC(C)C)[C@@H]3C
- NADP(+) (MNXM5; chebi:58349), C21H25N7O17P3, charge -3, SMILES NC(=O)C1=CC=C[N+]([C@@H]2O[C@H](COP(=O)([O-])OP(=O)([O-])OC[C@H]3O[C@@H](N4C=NC5=C4N=CN=C5N)[C@H](OP(=O)([O-])[O-])[C@@H]3O)[C@@H](O)[C@H]2O)=C1
- chlorophyll b (MNXM1108241; chebi:61721), C55H69MgN4O6, charge -1, SMILES C=CC1=C(C)C2=CC3=[N+]4C(=C5C6=C(C(=O)[C-]5C(=O)OC)C(C)=C5C=C7C(CC)=C(C=O)C8=[N+]7[Mg-2]4(N2C1=C8)N56)[C@@H](CCC(=O)OC/C=C(\C)CCC[C@H](C)CCC[C@H](C)CCCC(C)C)[C@@H]3C
- H(+) (MNXM1; mnx:PROTON), H, charge 1, SMILES [H+]
- NADPH (MNXM738702; chebi:57783), C21H26N7O17P3, charge -4, SMILES NC(=O)C1=CN([C@@H]2O[C@H](COP(=O)([O-])OP(=O)([O-])OC[C@H]3O[C@@H](N4C=NC5=C4N=CN=C5N)[C@H](OP(=O)([O-])[O-])[C@@H]3O)[C@@H](O)[C@H]2O)C=CC1

The same reaction in each source database:
- Rhea: 7(1)-hydroxychlorophyll a + NADP(+) = chlorophyll b + NADPH + H(+)

Names: chlorophyll(ide) b reductase
EC numbers: 1.1.1.294 (chlorophyll(ide) b reductase)
Source identifiers: Rhea 43492
MetaNetX MNXR191353
